Transcription factor: GTF2F1 (general transcription factor IIF subunit 1)
Species: Homo sapiens
Database: TRRUST v2
Content: regulatory links found by sentence-based text mining and checked by hand

Targets, direction not stated (1):
- BGLAP (bone gamma-carboxyglutamate protein): PMID 9265625
